methacrylaldehyde (part 11 of 27)
Homo sapiens, Comparative Toxicogenomics Database, MeSH C039175

- [Acrolein co-treated with methacrylaldehyde co-treated with alpha-pinene co-treated with Ozone] results in increased expression of and results in increased oxidation of HNRNPC mRNA (PMID 32699268)
- [Acrolein co-treated with methacrylaldehyde co-treated with Ozone] results in increased oxidation of HNRNPC mRNA (PMID 32845096)
- [Air Pollutants results in increased abundance of [Acrolein co-treated with methacrylaldehyde co-treated with alpha-pinene co-treated with Ozone]] which results in increased expression of and results in increased oxidation of HNRNPC mRNA (PMID 32699268)
- [Acrolein co-treated with methacrylaldehyde co-treated with alpha-pinene co-treated with Ozone] results in increased expression of HNRNPDL mRNA (PMID 32699268)
- [Air Pollutants results in increased abundance of [Acrolein co-treated with methacrylaldehyde co-treated with alpha-pinene co-treated with Ozone]] which results in increased expression of HNRNPDL mRNA (PMID 32699268)
- [Acrolein co-treated with methacrylaldehyde co-treated with alpha-pinene co-treated with Ozone] results in decreased expression of and results in increased oxidation of HNRNPH1 mRNA (PMID 32699268)
- [Acrolein co-treated with methacrylaldehyde co-treated with Ozone] results in increased oxidation of HNRNPH1 mRNA (PMID 32845096)
- [Air Pollutants results in increased abundance of [Acrolein co-treated with methacrylaldehyde co-treated with alpha-pinene co-treated with Ozone]] which results in decreased expression of and results in increased oxidation of HNRNPH1 mRNA (PMID 32699268)
- [Acrolein co-treated with methacrylaldehyde co-treated with alpha-pinene co-treated with Ozone] results in decreased expression of HNRNPL mRNA (PMID 32699268)
- [Air Pollutants results in increased abundance of [Acrolein co-treated with methacrylaldehyde co-treated with alpha-pinene co-treated with Ozone]] which results in decreased expression of HNRNPL mRNA (PMID 32699268)
- [Acrolein co-treated with methacrylaldehyde co-treated with alpha-pinene co-treated with Ozone] results in decreased expression of HNRNPU mRNA (PMID 32699268)
- [Air Pollutants results in increased abundance of [Acrolein co-treated with methacrylaldehyde co-treated with alpha-pinene co-treated with Ozone]] which results in decreased expression of HNRNPU mRNA (PMID 32699268)
- [Acrolein co-treated with methacrylaldehyde co-treated with alpha-pinene co-treated with Ozone] results in increased oxidation of HNRNPUL1 mRNA (PMID 32699268)
- [Air Pollutants results in increased abundance of [Acrolein co-treated with methacrylaldehyde co-treated with alpha-pinene co-treated with Ozone]] which results in increased oxidation of HNRNPUL1 mRNA (PMID 32699268)
- [Acrolein co-treated with methacrylaldehyde co-treated with alpha-pinene co-treated with Ozone] results in decreased expression of and results in increased oxidation of HPSE mRNA (PMID 32699268)
- [Acrolein co-treated with methacrylaldehyde co-treated with Ozone] results in decreased expression of HPSE mRNA (PMID 32845096)
- [Air Pollutants results in increased abundance of [Acrolein co-treated with methacrylaldehyde co-treated with alpha-pinene co-treated with Ozone]] which results in decreased expression of and results in increased oxidation of HPSE mRNA (PMID 32699268)
- [Acrolein co-treated with methacrylaldehyde co-treated with alpha-pinene co-treated with Ozone] results in increased oxidation of HRAS mRNA (PMID 32699268)
- [Air Pollutants results in increased abundance of [Acrolein co-treated with methacrylaldehyde co-treated with alpha-pinene co-treated with Ozone]] which results in increased oxidation of HRAS mRNA (PMID 32699268)
- [Acrolein co-treated with methacrylaldehyde co-treated with alpha-pinene co-treated with Ozone] results in increased expression of and results in increased oxidation of HSD17B4 mRNA (PMID 32699268)
- [Air Pollutants results in increased abundance of [Acrolein co-treated with methacrylaldehyde co-treated with alpha-pinene co-treated with Ozone]] which results in increased expression of and results in increased oxidation of HSD17B4 mRNA (PMID 32699268)
- [Acrolein co-treated with methacrylaldehyde co-treated with alpha-pinene co-treated with Ozone] results in increased oxidation of HSF1 mRNA (PMID 32699268)
- [Acrolein co-treated with methacrylaldehyde co-treated with Ozone] results in increased oxidation of HSF1 mRNA (PMID 32845096)
- [Air Pollutants results in increased abundance of [Acrolein co-treated with methacrylaldehyde co-treated with alpha-pinene co-treated with Ozone]] which results in increased oxidation of HSF1 mRNA (PMID 32699268)
- [Acrolein co-treated with methacrylaldehyde co-treated with alpha-pinene co-treated with Ozone] results in increased expression of HSP90AA1 mRNA (PMID 32699268)
- [Air Pollutants results in increased abundance of [Acrolein co-treated with methacrylaldehyde co-treated with alpha-pinene co-treated with Ozone]] which results in increased expression of HSP90AA1 mRNA (PMID 32699268)
- [Acrolein co-treated with methacrylaldehyde co-treated with alpha-pinene co-treated with Ozone] results in increased expression of HSPA1B mRNA (PMID 32699268)
- [Air Pollutants results in increased abundance of [Acrolein co-treated with methacrylaldehyde co-treated with alpha-pinene co-treated with Ozone]] which results in increased expression of HSPA1B mRNA (PMID 32699268)
- [Acrolein co-treated with methacrylaldehyde co-treated with alpha-pinene co-treated with Ozone] results in increased expression of HSPA8 mRNA (PMID 32699268)
- [Air Pollutants results in increased abundance of [Acrolein co-treated with methacrylaldehyde co-treated with alpha-pinene co-treated with Ozone]] which results in increased expression of HSPA8 mRNA (PMID 32699268)
- [Acrolein co-treated with methacrylaldehyde co-treated with alpha-pinene co-treated with Ozone] results in increased expression of HSPA9 mRNA (PMID 32699268)
- [Air Pollutants results in increased abundance of [Acrolein co-treated with methacrylaldehyde co-treated with alpha-pinene co-treated with Ozone]] which results in increased expression of HSPA9 mRNA (PMID 32699268)
- [Acrolein co-treated with methacrylaldehyde co-treated with alpha-pinene co-treated with Ozone] results in increased oxidation of HSPBP1 mRNA (PMID 32699268)
- [Air Pollutants results in increased abundance of [Acrolein co-treated with methacrylaldehyde co-treated with alpha-pinene co-treated with Ozone]] which results in increased oxidation of HSPBP1 mRNA (PMID 32699268)
- [Acrolein co-treated with methacrylaldehyde co-treated with alpha-pinene co-treated with Ozone] results in increased expression of HSPE1-MOB4 mRNA (PMID 32699268)
- [Air Pollutants results in increased abundance of [Acrolein co-treated with methacrylaldehyde co-treated with alpha-pinene co-treated with Ozone]] which results in increased expression of HSPE1-MOB4 mRNA (PMID 32699268)
- [Acrolein co-treated with methacrylaldehyde co-treated with alpha-pinene co-treated with Ozone] results in increased expression of HTRA2 mRNA (PMID 32699268)
- [Air Pollutants results in increased abundance of [Acrolein co-treated with methacrylaldehyde co-treated with alpha-pinene co-treated with Ozone]] which results in increased expression of HTRA2 mRNA (PMID 32699268)
- [Acrolein co-treated with methacrylaldehyde co-treated with alpha-pinene co-treated with Ozone] results in decreased expression of HUWE1 mRNA (PMID 32699268)
- [Air Pollutants results in increased abundance of [Acrolein co-treated with methacrylaldehyde co-treated with alpha-pinene co-treated with Ozone]] which results in decreased expression of HUWE1 mRNA (PMID 32699268)
- [Acrolein co-treated with methacrylaldehyde co-treated with alpha-pinene co-treated with Ozone] results in increased oxidation of HYOU1 mRNA (PMID 32699268)
- [Air Pollutants results in increased abundance of [Acrolein co-treated with methacrylaldehyde co-treated with alpha-pinene co-treated with Ozone]] which results in increased oxidation of HYOU1 mRNA (PMID 32699268)
- [Acrolein co-treated with methacrylaldehyde co-treated with alpha-pinene co-treated with Ozone] results in increased expression of IAH1 mRNA (PMID 32699268)
- [Air Pollutants results in increased abundance of [Acrolein co-treated with methacrylaldehyde co-treated with alpha-pinene co-treated with Ozone]] which results in increased expression of IAH1 mRNA (PMID 32699268)
- [Acrolein co-treated with methacrylaldehyde co-treated with Ozone] results in increased expression of IBTK mRNA (PMID 32845096)
- [Acrolein co-treated with methacrylaldehyde co-treated with Ozone] results in decreased expression of IDH3A mRNA (PMID 32845096)
- [Acrolein co-treated with methacrylaldehyde co-treated with alpha-pinene co-treated with Ozone] results in increased oxidation of IER2 mRNA (PMID 32699268)
- [Air Pollutants results in increased abundance of [Acrolein co-treated with methacrylaldehyde co-treated with alpha-pinene co-treated with Ozone]] which results in increased oxidation of IER2 mRNA (PMID 32699268)
- [Acrolein co-treated with methacrylaldehyde co-treated with alpha-pinene co-treated with Ozone] results in decreased expression of IER3 mRNA (PMID 32699268)
- [Air Pollutants results in increased abundance of [Acrolein co-treated with methacrylaldehyde co-treated with alpha-pinene co-treated with Ozone]] which results in decreased expression of IER3 mRNA (PMID 32699268)
- [Acrolein co-treated with methacrylaldehyde co-treated with alpha-pinene co-treated with Ozone] results in decreased expression of IFIH1 mRNA (PMID 32699268)
- [Air Pollutants results in increased abundance of [Acrolein co-treated with methacrylaldehyde co-treated with alpha-pinene co-treated with Ozone]] which results in decreased expression of IFIH1 mRNA (PMID 32699268)
- [Acrolein co-treated with methacrylaldehyde co-treated with alpha-pinene co-treated with Ozone] results in increased oxidation of IFITM2 mRNA (PMID 32699268)
- [Air Pollutants results in increased abundance of [Acrolein co-treated with methacrylaldehyde co-treated with alpha-pinene co-treated with Ozone]] which results in increased oxidation of IFITM2 mRNA (PMID 32699268)
- [Acrolein co-treated with methacrylaldehyde co-treated with alpha-pinene co-treated with Ozone] results in increased oxidation of IFNGR1 mRNA (PMID 32699268)
- [Air Pollutants results in increased abundance of [Acrolein co-treated with methacrylaldehyde co-treated with alpha-pinene co-treated with Ozone]] which results in increased oxidation of IFNGR1 mRNA (PMID 32699268)
- [Acrolein co-treated with methacrylaldehyde co-treated with alpha-pinene co-treated with Ozone] results in increased oxidation of IFNGR2 mRNA (PMID 32699268)
- [Air Pollutants results in increased abundance of [Acrolein co-treated with methacrylaldehyde co-treated with alpha-pinene co-treated with Ozone]] which results in increased oxidation of IFNGR2 mRNA (PMID 32699268)
- [Acrolein co-treated with methacrylaldehyde co-treated with alpha-pinene co-treated with Ozone] results in decreased expression of IFRD1 mRNA (PMID 32699268)
- [Air Pollutants results in increased abundance of [Acrolein co-treated with methacrylaldehyde co-treated with alpha-pinene co-treated with Ozone]] which results in decreased expression of IFRD1 mRNA (PMID 32699268)
- [Acrolein co-treated with methacrylaldehyde co-treated with alpha-pinene co-treated with Ozone] results in increased oxidation of IFRD2 mRNA (PMID 32699268)
- [Acrolein co-treated with methacrylaldehyde co-treated with Ozone] results in increased oxidation of IFRD2 mRNA (PMID 32845096)
- [Air Pollutants results in increased abundance of [Acrolein co-treated with methacrylaldehyde co-treated with alpha-pinene co-treated with Ozone]] which results in increased oxidation of IFRD2 mRNA (PMID 32699268)
- [Acrolein co-treated with methacrylaldehyde co-treated with alpha-pinene co-treated with Ozone] results in increased oxidation of IFT122 mRNA (PMID 32699268)
- [Air Pollutants results in increased abundance of [Acrolein co-treated with methacrylaldehyde co-treated with alpha-pinene co-treated with Ozone]] which results in increased oxidation of IFT122 mRNA (PMID 32699268)
- [Acrolein co-treated with methacrylaldehyde co-treated with alpha-pinene co-treated with Ozone] results in increased expression of IFT80 mRNA (PMID 32699268)
- [Air Pollutants results in increased abundance of [Acrolein co-treated with methacrylaldehyde co-treated with alpha-pinene co-treated with Ozone]] which results in increased expression of IFT80 mRNA (PMID 32699268)
- [Acrolein co-treated with methacrylaldehyde co-treated with Ozone] results in increased oxidation of IGF2R mRNA (PMID 32845096)
- [Acrolein co-treated with methacrylaldehyde co-treated with alpha-pinene co-treated with Ozone] results in decreased expression of IGSF9 mRNA (PMID 32699268)
- [Acrolein co-treated with methacrylaldehyde co-treated with Ozone] results in decreased expression of IGSF9 mRNA (PMID 32845096)
- [Air Pollutants results in increased abundance of [Acrolein co-treated with methacrylaldehyde co-treated with alpha-pinene co-treated with Ozone]] which results in decreased expression of IGSF9 mRNA (PMID 32699268)
- [Acrolein co-treated with methacrylaldehyde co-treated with alpha-pinene co-treated with Ozone] results in decreased expression of and results in increased oxidation of IKBKB mRNA (PMID 32699268)
- [Air Pollutants results in increased abundance of [Acrolein co-treated with methacrylaldehyde co-treated with alpha-pinene co-treated with Ozone]] which results in decreased expression of and results in increased oxidation of IKBKB mRNA (PMID 32699268)
- [Acrolein co-treated with methacrylaldehyde co-treated with alpha-pinene co-treated with Ozone] results in increased oxidation of IKBKG mRNA (PMID 32699268)
- [Air Pollutants results in increased abundance of [Acrolein co-treated with methacrylaldehyde co-treated with alpha-pinene co-treated with Ozone]] which results in increased oxidation of IKBKG mRNA (PMID 32699268)
- [Acrolein co-treated with methacrylaldehyde co-treated with alpha-pinene co-treated with Ozone] results in decreased expression of IL17RC mRNA (PMID 32699268)
- [Air Pollutants results in increased abundance of [Acrolein co-treated with methacrylaldehyde co-treated with alpha-pinene co-treated with Ozone]] which results in decreased expression of IL17RC mRNA (PMID 32699268)
- [Acrolein co-treated with methacrylaldehyde co-treated with alpha-pinene co-treated with Ozone] results in increased oxidation of IL20RB mRNA (PMID 32699268)
- [Air Pollutants results in increased abundance of [Acrolein co-treated with methacrylaldehyde co-treated with alpha-pinene co-treated with Ozone]] which results in increased oxidation of IL20RB mRNA (PMID 32699268)
- [Acrolein co-treated with methacrylaldehyde co-treated with Ozone] results in increased oxidation of ILF3 mRNA (PMID 32845096)
- [Acrolein co-treated with methacrylaldehyde co-treated with alpha-pinene co-treated with Ozone] results in increased oxidation of ING5 mRNA (PMID 32699268)
- [Air Pollutants results in increased abundance of [Acrolein co-treated with methacrylaldehyde co-treated with alpha-pinene co-treated with Ozone]] which results in increased oxidation of ING5 mRNA (PMID 32699268)
- [Acrolein co-treated with methacrylaldehyde co-treated with alpha-pinene co-treated with Ozone] results in decreased expression of INHBA mRNA (PMID 32699268)
- [Air Pollutants results in increased abundance of [Acrolein co-treated with methacrylaldehyde co-treated with alpha-pinene co-treated with Ozone]] which results in decreased expression of INHBA mRNA (PMID 32699268)
- [Acrolein co-treated with methacrylaldehyde co-treated with Ozone] results in decreased expression of INO80 mRNA (PMID 32845096)
- [Acrolein co-treated with methacrylaldehyde co-treated with alpha-pinene co-treated with Ozone] results in increased expression of INPP1 mRNA (PMID 32699268)
- [Air Pollutants results in increased abundance of [Acrolein co-treated with methacrylaldehyde co-treated with alpha-pinene co-treated with Ozone]] which results in increased expression of INPP1 mRNA (PMID 32699268)
- [Acrolein co-treated with methacrylaldehyde co-treated with alpha-pinene co-treated with Ozone] results in increased oxidation of INPP5B mRNA (PMID 32699268)
- [Air Pollutants results in increased abundance of [Acrolein co-treated with methacrylaldehyde co-treated with alpha-pinene co-treated with Ozone]] which results in increased oxidation of INPP5B mRNA (PMID 32699268)
- [Acrolein co-treated with methacrylaldehyde co-treated with alpha-pinene co-treated with Ozone] results in increased oxidation of INTS10 mRNA (PMID 32699268)
- [Air Pollutants results in increased abundance of [Acrolein co-treated with methacrylaldehyde co-treated with alpha-pinene co-treated with Ozone]] which results in increased oxidation of INTS10 mRNA (PMID 32699268)
- [Acrolein co-treated with methacrylaldehyde co-treated with alpha-pinene co-treated with Ozone] results in increased oxidation of INTS11 mRNA (PMID 32699268)
- [Acrolein co-treated with methacrylaldehyde co-treated with Ozone] results in increased oxidation of INTS11 mRNA (PMID 32845096)
- [Air Pollutants results in increased abundance of [Acrolein co-treated with methacrylaldehyde co-treated with alpha-pinene co-treated with Ozone]] which results in increased oxidation of INTS11 mRNA (PMID 32699268)
- [Acrolein co-treated with methacrylaldehyde co-treated with alpha-pinene co-treated with Ozone] results in increased oxidation of INTS13 mRNA (PMID 32699268)
- [Air Pollutants results in increased abundance of [Acrolein co-treated with methacrylaldehyde co-treated with alpha-pinene co-treated with Ozone]] which results in increased oxidation of INTS13 mRNA (PMID 32699268)
- [Acrolein co-treated with methacrylaldehyde co-treated with alpha-pinene co-treated with Ozone] results in increased expression of and results in increased oxidation of INTS14 mRNA (PMID 32699268)
- [Air Pollutants results in increased abundance of [Acrolein co-treated with methacrylaldehyde co-treated with alpha-pinene co-treated with Ozone]] which results in increased expression of and results in increased oxidation of INTS14 mRNA (PMID 32699268)
- [Acrolein co-treated with methacrylaldehyde co-treated with alpha-pinene co-treated with Ozone] results in increased oxidation of INTS4 mRNA (PMID 32699268)
- [Air Pollutants results in increased abundance of [Acrolein co-treated with methacrylaldehyde co-treated with alpha-pinene co-treated with Ozone]] which results in increased oxidation of INTS4 mRNA (PMID 32699268)
- [Acrolein co-treated with methacrylaldehyde co-treated with alpha-pinene co-treated with Ozone] results in decreased expression of INTS6 mRNA (PMID 32699268)
- [Air Pollutants results in increased abundance of [Acrolein co-treated with methacrylaldehyde co-treated with alpha-pinene co-treated with Ozone]] which results in decreased expression of INTS6 mRNA (PMID 32699268)
- [Acrolein co-treated with methacrylaldehyde co-treated with alpha-pinene co-treated with Ozone] affects the expression of INTS8 mRNA (PMID 32699268)
- [Air Pollutants results in increased abundance of [Acrolein co-treated with methacrylaldehyde co-treated with alpha-pinene co-treated with Ozone]] which affects the expression of INTS8 mRNA (PMID 32699268)
- [Acrolein co-treated with methacrylaldehyde co-treated with alpha-pinene co-treated with Ozone] results in increased expression of IP6K1 mRNA (PMID 32699268)
- [Air Pollutants results in increased abundance of [Acrolein co-treated with methacrylaldehyde co-treated with alpha-pinene co-treated with Ozone]] which results in increased expression of IP6K1 mRNA (PMID 32699268)
- [Acrolein co-treated with methacrylaldehyde co-treated with alpha-pinene co-treated with Ozone] results in decreased expression of and results in increased oxidation of IPO5 mRNA (PMID 32699268)
- [Air Pollutants results in increased abundance of [Acrolein co-treated with methacrylaldehyde co-treated with alpha-pinene co-treated with Ozone]] which results in decreased expression of and results in increased oxidation of IPO5 mRNA (PMID 32699268)
- [Acrolein co-treated with methacrylaldehyde co-treated with alpha-pinene co-treated with Ozone] results in increased oxidation of IPO8 mRNA (PMID 32699268)
- [Acrolein co-treated with methacrylaldehyde co-treated with Ozone] results in increased oxidation of IPO8 mRNA (PMID 32845096)
- [Air Pollutants results in increased abundance of [Acrolein co-treated with methacrylaldehyde co-treated with alpha-pinene co-treated with Ozone]] which results in increased oxidation of IPO8 mRNA (PMID 32699268)
- [Acrolein co-treated with methacrylaldehyde co-treated with alpha-pinene co-treated with Ozone] results in increased expression of IQSEC1 mRNA (PMID 32699268)
- [Air Pollutants results in increased abundance of [Acrolein co-treated with methacrylaldehyde co-treated with alpha-pinene co-treated with Ozone]] which results in increased expression of IQSEC1 mRNA (PMID 32699268)
- [Acrolein co-treated with methacrylaldehyde co-treated with alpha-pinene co-treated with Ozone] results in increased expression of IRAK4 mRNA (PMID 32699268)
- [Air Pollutants results in increased abundance of [Acrolein co-treated with methacrylaldehyde co-treated with alpha-pinene co-treated with Ozone]] which results in increased expression of IRAK4 mRNA (PMID 32699268)
- [Acrolein co-treated with methacrylaldehyde co-treated with alpha-pinene co-treated with Ozone] results in increased oxidation of IREB2 mRNA (PMID 32699268)
- [Air Pollutants results in increased abundance of [Acrolein co-treated with methacrylaldehyde co-treated with alpha-pinene co-treated with Ozone]] which results in increased oxidation of IREB2 mRNA (PMID 32699268)
- [Acrolein co-treated with methacrylaldehyde co-treated with alpha-pinene co-treated with Ozone] results in increased expression of IRF3 mRNA (PMID 32699268)
- [Air Pollutants results in increased abundance of [Acrolein co-treated with methacrylaldehyde co-treated with alpha-pinene co-treated with Ozone]] which results in increased expression of IRF3 mRNA (PMID 32699268)
- [Acrolein co-treated with methacrylaldehyde co-treated with alpha-pinene co-treated with Ozone] results in decreased expression of IRGQ mRNA (PMID 32699268)
- [Air Pollutants results in increased abundance of [Acrolein co-treated with methacrylaldehyde co-treated with alpha-pinene co-treated with Ozone]] which results in decreased expression of IRGQ mRNA (PMID 32699268)
- [Acrolein co-treated with methacrylaldehyde co-treated with alpha-pinene co-treated with Ozone] results in increased oxidation of IRX4 mRNA (PMID 32699268)
- [Acrolein co-treated with methacrylaldehyde co-treated with Ozone] results in increased oxidation of IRX4 mRNA (PMID 32845096)
- [Air Pollutants results in increased abundance of [Acrolein co-treated with methacrylaldehyde co-treated with alpha-pinene co-treated with Ozone]] which results in increased oxidation of IRX4 mRNA (PMID 32699268)
- [Acrolein co-treated with methacrylaldehyde co-treated with alpha-pinene co-treated with Ozone] results in increased expression of and results in increased oxidation of IST1 mRNA (PMID 32699268)
- [Acrolein co-treated with methacrylaldehyde co-treated with Ozone] results in increased oxidation of IST1 mRNA (PMID 32845096)
- [Air Pollutants results in increased abundance of [Acrolein co-treated with methacrylaldehyde co-treated with alpha-pinene co-treated with Ozone]] which results in increased expression of and results in increased oxidation of IST1 mRNA (PMID 32699268)
- [Acrolein co-treated with methacrylaldehyde co-treated with alpha-pinene co-treated with Ozone] results in increased expression of ITGA10 mRNA (PMID 32699268)
- [Acrolein co-treated with methacrylaldehyde co-treated with Ozone] results in increased expression of ITGA10 mRNA (PMID 32845096)
- [Air Pollutants results in increased abundance of [Acrolein co-treated with methacrylaldehyde co-treated with alpha-pinene co-treated with Ozone]] which results in increased expression of ITGA10 mRNA (PMID 32699268)
- [Acrolein co-treated with methacrylaldehyde co-treated with alpha-pinene co-treated with Ozone] results in decreased expression of ITGA3 mRNA (PMID 32699268)
- [Air Pollutants results in increased abundance of [Acrolein co-treated with methacrylaldehyde co-treated with alpha-pinene co-treated with Ozone]] which results in decreased expression of ITGA3 mRNA (PMID 32699268)
- [Acrolein co-treated with methacrylaldehyde co-treated with alpha-pinene co-treated with Ozone] results in increased oxidation of ITGA6 mRNA (PMID 32699268)
- [Air Pollutants results in increased abundance of [Acrolein co-treated with methacrylaldehyde co-treated with alpha-pinene co-treated with Ozone]] which results in increased oxidation of ITGA6 mRNA (PMID 32699268)
- [Acrolein co-treated with methacrylaldehyde co-treated with alpha-pinene co-treated with Ozone] results in decreased expression of and results in increased oxidation of ITGAV mRNA (PMID 32699268)
- [Air Pollutants results in increased abundance of [Acrolein co-treated with methacrylaldehyde co-treated with alpha-pinene co-treated with Ozone]] which results in decreased expression of and results in increased oxidation of ITGAV mRNA (PMID 32699268)
- [Acrolein co-treated with methacrylaldehyde co-treated with alpha-pinene co-treated with Ozone] results in increased oxidation of ITGB2 mRNA (PMID 32699268)
- [Air Pollutants results in increased abundance of [Acrolein co-treated with methacrylaldehyde co-treated with alpha-pinene co-treated with Ozone]] which results in increased oxidation of ITGB2 mRNA (PMID 32699268)
- [Acrolein co-treated with methacrylaldehyde co-treated with alpha-pinene co-treated with Ozone] results in increased oxidation of ITGB4 mRNA (PMID 32699268)
- [Air Pollutants results in increased abundance of [Acrolein co-treated with methacrylaldehyde co-treated with alpha-pinene co-treated with Ozone]] which results in increased oxidation of ITGB4 mRNA (PMID 32699268)
- [Acrolein co-treated with methacrylaldehyde co-treated with alpha-pinene co-treated with Ozone] results in increased oxidation of ITGB5 mRNA (PMID 32699268)
- [Air Pollutants results in increased abundance of [Acrolein co-treated with methacrylaldehyde co-treated with alpha-pinene co-treated with Ozone]] which results in increased oxidation of ITGB5 mRNA (PMID 32699268)
- [Acrolein co-treated with methacrylaldehyde co-treated with alpha-pinene co-treated with Ozone] results in decreased expression of ITGB8 mRNA (PMID 32699268)
- [Air Pollutants results in increased abundance of [Acrolein co-treated with methacrylaldehyde co-treated with alpha-pinene co-treated with Ozone]] which results in decreased expression of ITGB8 mRNA (PMID 32699268)
- [Acrolein co-treated with methacrylaldehyde co-treated with Ozone] results in decreased expression of ITPA mRNA (PMID 32845096)
- [Acrolein co-treated with methacrylaldehyde co-treated with alpha-pinene co-treated with Ozone] results in decreased expression of ITPKB mRNA (PMID 32699268)
- [Air Pollutants results in increased abundance of [Acrolein co-treated with methacrylaldehyde co-treated with alpha-pinene co-treated with Ozone]] which results in decreased expression of ITPKB mRNA (PMID 32699268)
- [Acrolein co-treated with methacrylaldehyde co-treated with Ozone] results in increased expression of ITPR1 mRNA (PMID 32845096)
- [Acrolein co-treated with methacrylaldehyde co-treated with alpha-pinene co-treated with Ozone] results in decreased expression of ITPRIP mRNA (PMID 32699268)
- [Air Pollutants results in increased abundance of [Acrolein co-treated with methacrylaldehyde co-treated with alpha-pinene co-treated with Ozone]] which results in decreased expression of ITPRIP mRNA (PMID 32699268)
- [Acrolein co-treated with methacrylaldehyde co-treated with alpha-pinene co-treated with Ozone] results in decreased expression of ITPRIPL2 mRNA (PMID 32699268)
- [Air Pollutants results in increased abundance of [Acrolein co-treated with methacrylaldehyde co-treated with alpha-pinene co-treated with Ozone]] which results in decreased expression of ITPRIPL2 mRNA (PMID 32699268)
- [Acrolein co-treated with methacrylaldehyde co-treated with alpha-pinene co-treated with Ozone] results in decreased expression of JAG1 mRNA (PMID 32699268)
- [Air Pollutants results in increased abundance of [Acrolein co-treated with methacrylaldehyde co-treated with alpha-pinene co-treated with Ozone]] which results in decreased expression of JAG1 mRNA (PMID 32699268)
- [Acrolein co-treated with methacrylaldehyde co-treated with alpha-pinene co-treated with Ozone] results in increased oxidation of JMJD6 mRNA (PMID 32699268)
- [Acrolein co-treated with methacrylaldehyde co-treated with Ozone] results in increased oxidation of JMJD6 mRNA (PMID 32845096)
- [Air Pollutants results in increased abundance of [Acrolein co-treated with methacrylaldehyde co-treated with alpha-pinene co-treated with Ozone]] which results in increased oxidation of JMJD6 mRNA (PMID 32699268)
